ModelSEED biochemistry: EC 2.A.58

1 reactions.

phosphate transport in/out via three Na+ symporter (rxn05313): Phosphate [outside] + 3 Na+ [outside] <=> Phosphate [inside] + 3 Na+ [inside]. EC 2.A.58.-.-; BiGG PIt7, PIt8; also called phosphate transport in via three Na+ symporter